One subsystem of iECED1_1282, a genome-scale metabolic model of Escherichia coli ED1a: 14 reactions and 14 genes.

1. D-serine dehydrogenase
   Nicotinamide adenine dinucleotide phosphate + D-Serine <=> 2-Aminomalonate semialdehyde + H+ + Nicotinamide adenine dinucleotide phosphate - reduced  (cytosol)
   Genes: ydfG

2. L-serine dehydrogenase, EC 1.1.1.276
   Nicotinamide adenine dinucleotide phosphate + L-Serine <=> 2-Aminomalonate semialdehyde + H+ + Nicotinamide adenine dinucleotide phosphate - reduced  (cytosol)
   Genes: ydfG

3. Glycerate kinase, EC 2.7.1.31, 2.7.1.165
   ATP + (R)-Glycerate => D-Glycerate 2-phosphate + ADP + H+  (cytosol)
   Genes: garK

4. N-methyltryptophan oxidase, EC 1.5.3.2
   N-Methyltryptophan + H2O + O2 => Formaldehyde + Hydrogen peroxide + L-Tryptophan  (cytosol)
   Genes: solA

5. Phosphoglycerate dehydrogenase, EC 1.1.1.95
   3-Phospho-D-glycerate + Nicotinamide adenine dinucleotide => 3-Phosphohydroxypyruvate + H+ + Nicotinamide adenine dinucleotide - reduced  (cytosol)
   Genes: serA

6. Phosphoserine transaminase, EC 2.6.1.52
   3-Phosphohydroxypyruvate + L-Glutamate => 2-Oxoglutarate + O-Phospho-L-serine  (cytosol)
   Genes: serC

7. Phosphoserine phosphatase (L-serine), EC 3.1.3.3
   H2O + O-Phospho-L-serine => Phosphate + L-Serine  (cytosol)
   Genes: serB

8. Glycine hydroxymethyltransferase, reversible, EC 2.1.2.1
   L-Serine + 5,6,7,8-Tetrahydrofolate <=> Glycine + H2O + 5,10-Methylenetetrahydrofolate  (cytosol)
   Genes: glyA

9. Glycine C-acetyltransferase, EC 2.3.1.29, 2.3.1.37
   Acetyl-CoA + Glycine <=> L-2-Amino-3-oxobutanoate + Coenzyme A  (cytosol)
   Genes: kbl

10. L-serine deaminase, EC 4.3.1.15, 4.3.1.19, 4.3.1.17
   L-Serine => Ammonium + Pyruvate  (cytosol)
   Genes: tdcG or sdaA or sdaA or tnaA

11. Phospho-L-serine phosphatase (periplasmic), EC 3.1.3.3
   H2O + O-Phospho-L-serine => Phosphate + L-Serine  (periplasm)
   Genes: aphA

12. Sarcosine oxidase, EC 1.5.3.1
   H2O + O2 + Sarcosine => Formaldehyde + Glycine + Hydrogen peroxide  (cytosol)
   Genes: solA

13. D-serine deaminase, EC 4.3.1.18
   D-Serine => Ammonium + Pyruvate  (cytosol)
   Genes: dsdA

14. L-threonine dehydrogenase, EC 1.1.1.103
   Nicotinamide adenine dinucleotide + L-Threonine => L-2-Amino-3-oxobutanoate + H+ + Nicotinamide adenine dinucleotide - reduced  (cytosol)
   Genes: tdh

Subsystem: Glycine and Serine Metabolism